ngfrb (ZFIN:ZDB-GENE-070606-2)
GO-CAM causal activity model. Organism: Danio rerio.

Annotated activities:
- ngfrb acts causally upstream of or within posterior lateral line development [mutant phenotype: PMID 24466042]
- ngfrb acts causally upstream of or within posterior lateral line neuromast deposition [mutant phenotype: PMID 24466042]
- ngfrb has protein binding; input tnfrsf19 [physical interaction: PMID 24466042]